MNXR152410: UDP-glucose:hydroquinone-O-b-D-glucosyltransferase

Reaction: UDP + hydroquinone O-beta-D-glucopyranoside + H(+) = UDP-alpha-D-glucose + hydroquinone
Mass and charge balanced.
Compounds:
- UDP (MNXM1102128; chebi:58223), C9H11N2O12P2, charge -3, SMILES O=C1C=CN([C@@H]2O[C@H](COP(=O)([O-])OP(=O)([O-])[O-])[C@@H](O)[C@H]2O)C(=O)N1
- hydroquinone O-beta-D-glucopyranoside (MNXM1371473; chebi:18305), C12H16O7, charge 0, SMILES OC[C@H]1O[C@@H](OC2=CC=C(O)C=C2)[C@H](O)[C@@H](O)[C@@H]1O
- H(+) (MNXM1; mnx:PROTON), H, charge 1, SMILES [H+]
- UDP-alpha-D-glucose (MNXM1364019; chebi:58885), C15H22N2O17P2, charge -2, SMILES O=C1C=CN([C@@H]2O[C@H](COP(=O)([O-])OP(=O)([O-])O[C@H]3O[C@H](CO)[C@@H](O)[C@H](O)[C@H]3O)[C@@H](O)[C@H]2O)C(=O)N1
- hydroquinone (MNXM376; chebi:17594), C6H6O2, charge 0, SMILES OC1=CC=C(O)C=C1
EC numbers: 2.4.1.218 (hydroquinone glucosyltransferase)

The same reaction in each source database:
- KEGG R05769 (UDP-glucose:hydroquinone-O-b-D-glucosyltransferase): UDP-glucose + Hydroquinone <=> UDP + Arbutin
- MetaCyc 2.4.1.218-RXN: UDP-alpha-D-glucose + hydroquinone => arbutin + UDP + H+
- Rhea 12560: hydroquinone + UDP-alpha-D-glucose = hydroquinone O-beta-D-glucopyranoside + UDP + H(+)
- ModelSEED rxn04022 (UDP-glucose:hydroquinone-O-b-D-glucosyltransferase; R05769; UDP-glucose:hydroquinone-O-beta-D-glucosyltransferase; arbutin synthase; hydroquinone glucosyltransferase; hydroquinone:O-glucosyltransferase): UDP-glucose + Quinol = UDP + Ursin
- ModelSEED rxn17567 (hydroquinone glucosyltransferase; 2.4.1.218-RXN.c; UDP-glucose:hydroquinone-O-beta-D-glucosyltransferase; arbutin synthase; hydroquinone:O-glucosyltransferase): Quinol + UDP-GLUCOSE = UDP + Ursin
